Ortholog: Thogotovirus polymerase subunit PA
KEGG ortholog K26686
Symbol: PA

Functional classification
KEGG Orthology (KO) > Not Included in Pathway or Brite > Unclassified: genetic information processing > Viral proteins
